Brf1 (MGI:MGI:1919558)
GO-CAM causal activity model. Organism: Mus musculus.

Annotated activities:
- Brf1 acts causally upstream of or within regulation of mRNA stability [mutant phenotype: PMID 14976220]